Type: synthetic organic, approved drug

Targets:
- ATP4A [ATP4A] (inhibitor, inhibition, selective; human)
- ClC-2 [CLCN2] (activator, non-selective; human)

Ligand: omeprazole